MNXR169608: reaction in the MetaNetX namespace

Reaction: reduced [NADPH--hemoprotein reductase] + (4Z,7Z,10Z,13Z,16Z,19Z)-docosahexaenoate + O2 = oxidized [NADPH--hemoprotein reductase] + 19,20-epoxy-(4Z,7Z,10Z,13Z,16Z)-docosapentaenoate + H2O
Not balanced or not checked.
Compounds:
- reduced [NADPH--hemoprotein reductase] (MNXM1090405; rheaG:11964)
- (4Z,7Z,10Z,13Z,16Z,19Z)-docosahexaenoate (MNXM7161; chebi:77016), C22H31O2, charge -1, SMILES CC/C=C\C/C=C\C/C=C\C/C=C\C/C=C\C/C=C\CCC(=O)[O-]
- O2 (MNXM735438; chebi:15379), O2, charge 0, SMILES O=O
- oxidized [NADPH--hemoprotein reductase] (MNXM1090406; rheaG:11965)
- 19,20-epoxy-(4Z,7Z,10Z,13Z,16Z)-docosapentaenoate (MNXM33791; chebi:133931), C22H31O3, charge -1, SMILES CCC1OC1C/C=C\C/C=C\C/C=C\C/C=C\C/C=C\CCC(=O)[O-]
- H2O (WATER; mnx:WATER), H2O, charge 0, SMILES [H]O[H]

The same reaction in each source database:
- Rhea 51080: (4Z,7Z,10Z,13Z,16Z,19Z)-docosahexaenoate + reduced [NADPH--hemoprotein reductase] + O2 = 19,20-epoxy-(4Z,7Z,10Z,13Z,16Z)-docosapentaenoate + oxidized [NADPH--hemoprotein reductase] + H2O + H(+)
